MNXR94974: 3-phosphoglycerate transport out of the carboxyzome

Reaction: (2R)-3-phosphoglycerate (MNXM727604) [side 1] = (2R)-3-phosphoglycerate (MNXM727604) [side 2]
Mass and charge balanced. Transport between compartments.
Compounds:
- (2R)-3-phosphoglycerate (MNXM727604; chebi:58272), C3H4O7P, charge -3, SMILES O=C([O-])[C@H](O)COP(=O)([O-])[O-]

The same reaction in each source database:
- BiGG 3PGtcx (3-phosphoglycerate transport out of the carboxyzome): 3-Phospho-D-glycerate [cytosol] = 3-Phospho-D-glycerate [cx]
- BiGG 3PGtex (3 Phospho D glycerate transport via diffusion extracellular to periplasm): 3-Phospho-D-glycerate [periplasm] = 3-Phospho-D-glycerate [extracellular]
- BiGG 3PGtr (Transport of 3-Phospho-D-Glycerate): 3-Phospho-D-glycerate [cytosol] = 3-Phospho-D-glycerate [extracellular]
- BiGG 3PGtx (3-Phospho-D-glycerate transport, glycosome to cytosol): 3-Phospho-D-glycerate [cytosol] = 3-Phospho-D-glycerate [peroxisome]
- BiGG EX_3pg_e (3 Phospho D glycerate exchange): 3-Phospho-D-glycerate [model boundary] = 3-Phospho-D-glycerate [extracellular]
- BiGG r0926 (Postulated transport reaction): 3-Phospho-D-glycerate [cytosol] = 3-Phospho-D-glycerate [mitochondrion]
- ModelSEED rxn31169 (TPT; APE2 (ACCLIMATION OF PHOTOSYNTHESIS TO ENVIRONMENT); 3-Phospho-D-glycerate transport; APE2 (ACCLIMATION OF PHOTOSYNTHESIS TO ENVIRONMENT); R_TCP9; TPT): 3-Phosphoglycerate [inside] = 3-Phosphoglycerate [outside]
- ModelSEED rxn32356 (3-Phospho-D-glycerate transport; APE2 (ACCLIMATION OF PHOTOSYNTHESIS TO ENVIRONMENT); TPT; TR_met831_c_m): 3-Phosphoglycerate [inside] = 3-Phosphoglycerate [outside]
- ModelSEED rxn32363 (3-Phospho-D-glycerate transport; APE2 (ACCLIMATION OF PHOTOSYNTHESIS TO ENVIRONMENT); TPT; TR_met831_c_x): 3-Phosphoglycerate [inside] = 3-Phosphoglycerate [outside]
- ModelSEED rxn34184 (3-Phospho-D-glycerate transport, glycosome to cytosol; 3-Phospho-D-glycerate transport; APE2 (ACCLIMATION OF PHOTOSYNTHESIS TO ENVIRONMENT); R_3PGtg; TPT): 3-Phosphoglycerate [outside] = 3-Phosphoglycerate [inside]
- VMH 3PGtr: 3-Phospho-D-glycerate [extracellular] => 3-Phospho-D-glycerate [cytosol]
- VMH r0926: 3-Phospho-D-glycerate [mitochondrion] => 3-Phospho-D-glycerate [cytosol]
